Carboplatin
Homo sapiens, Comparative Toxicogenomics Database, MeSH D016190

Carboplatin results in increased expression of mRNA:
- BCL2L12, CASP3, FAS (PMID 15576332)
- NANOG, SMO, SOX2 (PMID 25605917)
- BAX, TP53 (PMID 33002289)
- HMOX1 (PMID 26260164)
- MT1A (PMID 35027733)
- OSM (PMID 36536508)

Carboplatin results in decreased expression of mRNA:
- ABCB1, ABCC1, ABCC2, ABCG2 (PMID 27692344)
- BAX, BCL2, CASP9 (PMID 15576332)
- AHR (PMID 36536508)

Carboplatin results in decreased expression of protein:
- ABCB1, ABCC1, ABCC2, ABCG2, BECN1, CD274 (PMID 27692344)
- BCL2 (PMID 15996812)

Carboplatin results in increased expression of protein:
- BAX, CASP3 (PMID 33002289)
- CDKN1A (PMID 9664115)
- H2AX (PMID 22302033)
- PMAIP1 (PMID 20802529)
- TP53 (PMID 15131059)

Carboplatin results in increased activity of protein:
- CASP3, CASP7 (PMID 22302033)
- CASP9 (PMID 15996812)

Carboplatin affects the localization of protein:
- ANXA4, ATP7A (PMID 24150977)

Carboplatin results in decreased expression of:
- CD274, PDCD1LG2 (PMID 21765211)

Carboplatin results in decreased activity of protein:
- BRCA1 (PMID 20878461)

Carboplatin affects the phosphorylation of protein:
- EIF2S1 (PMID 29053414)

Carboplatin results in increased phosphorylation of protein:
- H2AX (PMID 37708916)

Carboplatin results in decreased phosphorylation of protein:
- NFKBIA (PMID 15120608)

Carboplatin results in increased cleavage of protein:
- PARP1 (PMID 15996812)

Interactions in context:
- ACVR1C results in increased susceptibility to Carboplatin (PMID 21224400)
- ALDH1A1 protein affects the susceptibility to Carboplatin (PMID 18854779)
- ALDH3A1 protein affects the susceptibility to Carboplatin (PMID 18854779)
- ANXA4 protein results in decreased susceptibility to Carboplatin (PMID 24150977)
- ATP7A protein promotes the reaction [ANXA4 protein results in decreased susceptibility to Carboplatin] (PMID 24150977)
- ARFGEF1 results in increased susceptibility to Carboplatin (PMID 21755009)
- ARL4C protein affects the susceptibility to Carboplatin (PMID 36366750)
- [MIR495 mRNA results in decreased expression of ATP7A protein] which results in increased susceptibility to Carboplatin (PMID 24038379)
- ATP7B protein binds to and results in increased metabolism of Carboplatin (PMID 23751120)
- [Carboplatin co-treated with Gallic Acid] results in increased expression of BAX protein (PMID 33002289)
- Carboplatin results in increased cleavage of and results in increased expression of BAX protein (PMID 15131059)
- [Gallic Acid co-treated with Carboplatin] results in increased expression of BAX mRNA (PMID 33002289)
- [Paclitaxel co-treated with Carboplatin co-treated with Gallic Acid] results in increased expression of BAX mRNA (PMID 33002289)
- [Paclitaxel co-treated with Carboplatin co-treated with Gallic Acid] results in increased expression of BAX protein (PMID 33002289)
- [Paclitaxel co-treated with Carboplatin] results in increased expression of BAX mRNA (PMID 33002289)
- [Paclitaxel co-treated with Carboplatin] results in increased expression of BAX protein (PMID 33002289)
- Carboplatin promotes the reaction [Chloroquine results in decreased expression of BECN1 protein] (PMID 27692344)
- Chloroquine promotes the reaction [Carboplatin results in decreased expression of BECN1 protein] (PMID 27692344)
- BIRC2 protein results in decreased susceptibility to Carboplatin (PMID 10815900)
- CAMKK2 protein affects the susceptibility to Carboplatin (PMID 28634229)
- 2-(4-morpholinyl)-8-phenyl-4H-1-benzopyran-4-one promotes the reaction [Carboplatin results in increased cleavage of and results in increased activity of CASP3 protein] (PMID 16275998)
- [Carboplatin co-treated with Gallic Acid] results in increased expression of CASP3 protein (PMID 33002289)
- Carboplatin results in increased cleavage of and results in increased activity of CASP3 protein (PMID 16275998)
- [Gallic Acid co-treated with Carboplatin] results in increased expression of CASP3 mRNA (PMID 33002289)
- [Paclitaxel co-treated with Carboplatin co-treated with Gallic Acid] results in increased expression of CASP3 mRNA (PMID 33002289)
- [Paclitaxel co-treated with Carboplatin co-treated with Gallic Acid] results in increased expression of CASP3 protein (PMID 33002289)
- [Paclitaxel co-treated with Carboplatin] results in increased expression of CASP3 mRNA (PMID 33002289)
- [Paclitaxel co-treated with Carboplatin] results in increased expression of CASP3 protein (PMID 33002289)
- palbociclib inhibits the reaction [Carboplatin results in increased activity of CASP3 protein] (PMID 22302033)
- palbociclib inhibits the reaction [Carboplatin results in increased activity of CASP7 protein] (PMID 22302033)
- COPS5 results in increased susceptibility to Carboplatin (PMID 21755009)
- DCT protein results in decreased susceptibility to Carboplatin (PMID 15897911)
- DDX53 gene SNP affects the susceptibility to Carboplatin (PMID 26378035)
- PCNA mRNA affects the reaction [DPYD mRNA affects the susceptibility to Carboplatin] (PMID 16685392)
- [Paclitaxel co-treated with Carboplatin] results in increased expression of EPCAM protein (PMID 12695858)
- ERBB2 protein results in decreased susceptibility to [Cyclophosphamide co-treated with Thiotepa co-treated with Carboplatin] (PMID 16446318)
- GSTP1 gene affects the susceptibility to Carboplatin (PMID 12360105)
- palbociclib inhibits the reaction [Carboplatin results in increased expression of H2AX protein] (PMID 22302033)
- phellopterin promotes the reaction [Carboplatin results in increased phosphorylation of H2AX protein] (PMID 37708916)
- phellopterin promotes the reaction [[Carboplatin results in increased phosphorylation of H2AX protein] which results in increased susceptibility to Carboplatin] (PMID 37708916)
- IL6 protein results in decreased susceptibility to Carboplatin (PMID 7834629)
- IL6R protein results in decreased susceptibility to Carboplatin (PMID 7834629)
- [Paclitaxel co-treated with Carboplatin] results in decreased expression of KLK3 protein (PMID 16442593)
- [Carboplatin co-treated with Chloroquine] results in increased expression of MIR155 mRNA (PMID 27692344)
- MIR630 mRNA results in decreased susceptibility to Carboplatin (PMID 20145152)
- MSH6 protein affects the susceptibility to Carboplatin (PMID 39168426)
- MYC protein results in increased susceptibility to Carboplatin (PMID 21324178)
- NBAS intron polymorphism affects the susceptibility to Carboplatin (PMID 21844884)
- Carboplatin results in increased activity of [NFKB1 protein binds to NFKB1 protein] (PMID 12675310)
- Carboplatin results in increased activity of [NFKB1 protein binds to RELA protein] (PMID 12675310)
- NFKBIA gene mutant form inhibits the reaction [Carboplatin results in increased activity of [NFKB1 protein binds to NFKB1 protein]] (PMID 12675310)
- NFKBIA gene mutant form inhibits the reaction [Carboplatin results in increased activity of [NFKB1 protein binds to RELA protein]] (PMID 12675310)
- NODAL results in increased susceptibility to Carboplatin (PMID 21224400)
- OR4D6 gene SNP affects the susceptibility to Carboplatin (PMID 26378035)
- PARP3 protein mutant form results in increased susceptibility to Carboplatin (PMID 38830565)
- PCNA mRNA affects the reaction [TYMS mRNA affects the susceptibility to Carboplatin] (PMID 16685392)
- PRKD2 protein affects the susceptibility to Carboplatin (PMID 37951334)
- PTGS2 protein results in decreased susceptibility to Carboplatin (PMID 18089846)
- Wortmannin inhibits the reaction [PTGS2 protein results in decreased susceptibility to Carboplatin] (PMID 18089846)
- RBM17 protein results in decreased susceptibility to Carboplatin (PMID 16061639)
- Carboplatin results in decreased localization of and results in decreased activity of RELA protein (PMID 15120608)
- SIK1 results in increased susceptibility to Carboplatin (PMID 21755009)
- [Penicillamine results in increased expression of SLC31A1 mRNA] which results in increased susceptibility to Carboplatin (PMID 22914438)
- SLC31A1 protein results in increased susceptibility to Carboplatin (PMID 15634647)
- SLC31A1 protein results in increased uptake of Carboplatin (PMID 15634647)
- [tetrathiomolybdate results in increased expression of SLC31A1 mRNA] which results in increased susceptibility to Carboplatin (PMID 22914438)
- [Trientine results in increased expression of SLC31A1 mRNA] which results in increased susceptibility to Carboplatin (PMID 22914438)
- STX2 protein results in increased susceptibility to Carboplatin (PMID 24039787)
- TFAP2A protein results in increased susceptibility to Carboplatin (PMID 16204029)
- [Carboplatin co-treated with Chloroquine] results in increased expression of TNFRSF10B protein (PMID 27692344)
- TOP2A results in decreased susceptibility to [Carboplatin co-treated with Etoposide co-treated with Ifosfamide] (PMID 11325482)
- [Carboplatin co-treated with Gallic Acid] results in increased expression of TP53 protein (PMID 33002289)
- [Gallic Acid co-treated with Carboplatin] results in increased expression of TP53 mRNA (PMID 33002289)
- [Paclitaxel co-treated with Carboplatin co-treated with Gallic Acid] results in increased expression of TP53 mRNA (PMID 33002289)
- [Paclitaxel co-treated with Carboplatin co-treated with Gallic Acid] results in increased expression of TP53 protein (PMID 33002289)
- [Paclitaxel co-treated with Carboplatin] results in increased expression of TP53 mRNA (PMID 33002289)
- [Paclitaxel co-treated with Carboplatin] results in increased expression of TP53 protein (PMID 33002289)

Effects on cell and tissue processes:
- Carboplatin promotes the reaction [2-(4-morpholinyl)-8-phenyl-4H-1-benzopyran-4-one results in increased apoptotic DNA fragmentation], in Ovary, Cell Line, Tumor (PMID 16275998)
- Carboplatin results in increased apoptotic DNA fragmentation, in Ovary, Cell Line, Tumor (PMID 16275998)
- [2-(4-morpholinyl)-8-phenyl-4H-1-benzopyran-4-one co-treated with Carboplatin] results in increased apoptotic process, in Ovary, Cell Line, Tumor (PMID 16275998)
- [Ascorbic Acid co-treated with Vitamin E co-treated with beta Carotene] promotes the reaction [Paclitaxel promotes the reaction [Carboplatin results in increased apoptotic process]], in Lung, Cell Line, Tumor (PMID 12356783)
- Caffeine promotes the reaction [Carboplatin results in increased apoptotic process], in Bone Marrow, Cell Line, Tumor (PMID 7593128)
- Caffeine promotes the reaction [Carboplatin results in increased apoptotic process], in Myeloid Progenitor Cells, Cell Line, Tumor (PMID 7593128)
- [Carboplatin co-treated with Paclitaxel] results in increased apoptotic process, in Lung, Cell Line, Tumor (PMID 12356783)
- [Carboplatin co-treated with Ursodeoxycholic Acid] results in increased apoptotic process, in Hep G2 Cells (PMID 19728331)
- Carboplatin promotes the reaction [Gossypol results in increased apoptotic process], in Epithelial Cells, Cell Line, Tumor (PMID 18840529)
- Carboplatin results in increased apoptotic process, in Bone Marrow, Cell Line, Tumor (PMID 7593128)
- Carboplatin results in increased apoptotic process, in Myeloid Progenitor Cells, Cell Line, Tumor (PMID 7593128)
- Carboplatin results in increased apoptotic process, in Retina, Cell Line, Tumor (PMID 9664115)
- Carboplatin results in increased apoptotic process, in Lung, Cell Line, Tumor (PMID 12356783)
- Carboplatin results in increased apoptotic process, in Ovary, Cell Line, Tumor (PMID 16275998)
- Carboplatin results in increased apoptotic process, in HeLa Cells (PMID 9891512)
- Carboplatin results in increased apoptotic process, in Larynx, Cell Line, Tumor (PMID 15120608)
- Carboplatin results in increased apoptotic process, in Hindlimb (PMID 12715170)
- [Gallic Acid co-treated with Carboplatin] results in increased apoptotic process, in MCF-7 Cells (PMID 33002289)
- Paclitaxel promotes the reaction [Carboplatin results in increased apoptotic process], in Lung, Cell Line, Tumor (PMID 12356783)
- [ARL4C protein affects the susceptibility to Carboplatin] which affects autophagy, in Ovary, Cell Line, Tumor (PMID 36366750)
- Caffeine inhibits the reaction [Carboplatin results in decreased cell cycle], in Bone Marrow, Cell Line, Tumor (PMID 7593128)
- Carboplatin results in decreased cell cycle, in Bone Marrow, Cell Line, Tumor (PMID 7593128)
- Carboplatin results in decreased cell cycle, in Ovary, Cell Line, Tumor (PMID 16275998)
- Carboplatin results in decreased cell cycle, in HeLa Cells (PMID 9891512)
- Bortezomib promotes the reaction [Carboplatin results in increased cell death], in Ovary, Cell Line, Tumor (PMID 24209693)
- Carboplatin promotes the reaction [Bortezomib results in increased cell death], in Ovary, Cell Line, Tumor (PMID 24209693)
- Carboplatin promotes the reaction [TNFSF10 protein results in decreased cell death], in HeLa Cells (PMID 19590723)
- Carboplatin results in increased cell death, in Ovary, Cell Line, Tumor (PMID 24209693)
- Carboplatin results in increased cell death, in Blood, Cell Line, Tumor (PMID 27099147)
- Carboplatin results in increased cell death, in A549 Cells (PMID 37951334)
- Carboplatin results in increased cell death, in Lung, Cell Line, Tumor (PMID 37951334)
- PRKD2 protein affects the reaction [Carboplatin results in increased cell death], in A549 Cells (PMID 37951334)
- PRKD2 protein affects the reaction [Carboplatin results in increased cell death], in Lung, Cell Line, Tumor (PMID 37951334)
- [2-(4-morpholinyl)-8-phenyl-4H-1-benzopyran-4-one co-treated with Carboplatin] results in decreased cell population proliferation (PMID 16275998)
- Carboplatin affects cell population proliferation, in Ovary, Cell Line, Tumor (PMID 21278246)
- [Carboplatin co-treated with Etoposide co-treated with HhAntag691] results in decreased cell population proliferation, in Lung, Cell Line, Tumor (PMID 26683772)
- [Carboplatin co-treated with Etoposide co-treated with nirogacestat] results in decreased cell population proliferation, in Lung, Cell Line, Tumor (PMID 26683772)
- [Carboplatin co-treated with Etoposide co-treated with sonidegib] results in decreased cell population proliferation, in Lung, Cell Line, Tumor (PMID 26683772)
- Carboplatin results in decreased cell population proliferation, in Ovary, Tumor Cells, Cultured (PMID 24736023)
- Carboplatin results in decreased cell population proliferation, in Cervix Uteri, Cell Line, Tumor (PMID 25801007)
- Carboplatin results in decreased cell population proliferation, in Pharynx, Cell Line, Tumor (PMID 25605917)
- Carboplatin results in increased cell population proliferation, in Hindlimb (PMID 12715170)
- [Etoposide co-treated with Carboplatin] promotes the reaction [(+)-JQ1 compound results in decreased cell population proliferation], in Lung, Cell Line, Tumor (PMID 26683772)
- Niclosamide promotes the reaction [Carboplatin results in decreased cell population proliferation], in Ovary, Tumor Cells, Cultured (PMID 24736023)
- [palbociclib co-treated with Carboplatin] results in decreased cell population proliferation, in Ovary, Cell Line, Tumor (PMID 21278246)
- palbociclib inhibits the reaction [Carboplatin affects cell population proliferation], in Ovary, Cell Line, Tumor (PMID 21278246)
- Carboplatin results in decreased cellular metabolic process, in MCF-7 Cells (PMID 33002289)
- Carboplatin results in decreased cellular metabolic process, in A549 Cells (PMID 37329199, 37951334)
- Carboplatin results in decreased cellular metabolic process, in Lung, Cell Line, Tumor (PMID 37951334)
- Carboplatin results in decreased cellular metabolic process, in MDA-MB-231 Cells (PMID 38830565)
- PARP3 protein mutant form promotes the reaction [Carboplatin results in decreased cellular metabolic process], in MDA-MB-231 Cells (PMID 38830565)
- [PARP3 protein mutant form results in increased susceptibility to Carboplatin] which results in decreased cellular metabolic process, in MDA-MB-231 Cells (PMID 38830565)
- PRKD2 protein affects the reaction [Carboplatin results in decreased cellular metabolic process], in A549 Cells (PMID 37951334)
- PRKD2 protein affects the reaction [Carboplatin results in decreased cellular metabolic process], in Lung, Cell Line, Tumor (PMID 37951334)
- [ARL4C protein affects the susceptibility to Carboplatin] which affects cholesterol transport, in Ovary, Cell Line, Tumor (PMID 36366750)
- [[Gallic Acid co-treated with Carboplatin] results in increased negative regulation of mitotic cell cycle] which results in increased G0 to G1 transition, in MCF-7 Cells (PMID 33002289)
- [[Gallic Acid co-treated with Carboplatin] results in increased negative regulation of mitotic cell cycle] which results in increased G2/M transition of mitotic cell cycle, in MCF-7 Cells (PMID 33002289)
- Carboplatin affects lipid oxidation, in Lung, Cell Line, Tumor (PMID 37951334)
- Carboplatin affects lipid oxidation, in A549 Cells (PMID 37951334)
- [Carboplatin affects lipid oxidation] which results in increased abundance of Malondialdehyde, in Lung, Cell Line, Tumor (PMID 37951334)
- [Carboplatin affects lipid oxidation] which results in increased abundance of Malondialdehyde, in A549 Cells (PMID 37951334)
- Carboplatin promotes the reaction [[CRT 0066101 affects lipid oxidation] which results in increased abundance of Malondialdehyde], in Lung, Cell Line, Tumor (PMID 37951334)
- Carboplatin promotes the reaction [[CRT 0066101 affects lipid oxidation] which results in increased abundance of Malondialdehyde], in A549 Cells (PMID 37951334)
- CRT 0066101 promotes the reaction [[Carboplatin affects lipid oxidation] which results in increased abundance of Malondialdehyde], in Lung, Cell Line, Tumor (PMID 37951334)
- CRT 0066101 promotes the reaction [[Carboplatin affects lipid oxidation] which results in increased abundance of Malondialdehyde], in A549 Cells (PMID 37951334)
- [Gallic Acid co-treated with Carboplatin] results in increased negative regulation of mitotic cell cycle, in MCF-7 Cells (PMID 33002289)
- [OR4D6 gene SNP affects the susceptibility to Carboplatin] which affects neutrophil homeostasis, in Blood (PMID 26378035)
- [DDX53 gene SNP affects the susceptibility to Carboplatin] which affects platelet formation, in Blood (PMID 26378035)
- ATG7 protein inhibits the reaction [Carboplatin results in decreased positive regulation of autophagosome assembly], in Lung, Tumor Cells, Cultured (PMID 27692344)
- Carboplatin promotes the reaction [ATG7 protein results in increased positive regulation of autophagosome assembly], in Lung, Tumor Cells, Cultured (PMID 27692344)
- Carboplatin results in decreased positive regulation of autophagosome assembly, in Lung, Tumor Cells, Cultured (PMID 27692344)
- ANXA4 protein inhibits the reaction [Carboplatin results in increased positive regulation of cell death], in Endometrium, Cell Line, Tumor (PMID 24150977)
- Carboplatin results in increased positive regulation of cell death, in Endometrium, Cell Line, Tumor (PMID 24150977)
- Carboplatin results in increased positive regulation of cell death, in Neural Stem Cells, Cell Line, Tumor (PMID 31978392)
- Carboplatin results in increased positive regulation of cell death, in Neuroglia, Cell Line, Tumor (PMID 31978392)
- Carboplatin results in increased positive regulation of cell death, in Bone and Bones, Cell Line, Tumor (PMID 31978392)
- Carboplatin results in decreased positive regulation of cell migration, in Lung, Tumor Cells, Cultured (PMID 27692344)
- Carboplatin results in decreased positive regulation of cell population proliferation, in Lung, Tumor Cells, Cultured (PMID 27692344)
- [Carboplatin co-treated with Chloroquine] results in increased positive regulation of immune response, in Lung (PMID 27692344)
- [Carboplatin co-treated with Chloroquine] results in increased positive regulation of T cell extravasation, in Lung (PMID 27692344)
- Carboplatin affects protein lipidation involved in autophagosome assembly, in Lung, Tumor Cells, Cultured (PMID 27692344)
- Carboplatin promotes the reaction [Chloroquine results in decreased protein lipidation involved in autophagosome assembly], in Lung, Tumor Cells, Cultured (PMID 27692344)
- Chloroquine affects the reaction [Carboplatin affects protein lipidation involved in autophagosome assembly], in Lung, Tumor Cells, Cultured (PMID 27692344)
- Carboplatin affects reactive oxygen species metabolic process, in Lung, Cell Line, Tumor (PMID 37951334)
- Carboplatin affects reactive oxygen species metabolic process, in A549 Cells (PMID 37951334)
- [Carboplatin affects reactive oxygen species metabolic process] which results in increased abundance of Reactive Oxygen Species, in Lung, Cell Line, Tumor (PMID 37951334)
- [Carboplatin affects reactive oxygen species metabolic process] which results in increased abundance of Reactive Oxygen Species, in A549 Cells (PMID 37951334)
- Carboplatin promotes the reaction [[CRT 0066101 affects reactive oxygen species metabolic process] which results in increased abundance of Reactive Oxygen Species], in Lung, Cell Line, Tumor (PMID 37951334)
- Carboplatin promotes the reaction [[CRT 0066101 affects reactive oxygen species metabolic process] which results in increased abundance of Reactive Oxygen Species], in A549 Cells (PMID 37951334)
- CRT 0066101 promotes the reaction [[Carboplatin affects reactive oxygen species metabolic process] which results in increased abundance of Reactive Oxygen Species], in Lung, Cell Line, Tumor (PMID 37951334)
- CRT 0066101 promotes the reaction [[Carboplatin affects reactive oxygen species metabolic process] which results in increased abundance of Reactive Oxygen Species], in A549 Cells (PMID 37951334)
- Carboplatin affects regulation of cell size, in Hindlimb (PMID 12715170)
